GMP biosynthesis via salvage pathway in Photobacterium profundum (strain SS9)

Class: Purine metabolism

Sub-pathway: GMP from guanine
Step 1 of 1: Xanthine-guanine phosphoribosyltransferase, gene gpt (PBPRA0836), UniProt Q6LTX6, EC 2.4.2.-, 2.4.2.22
  guanine + 5-phospho-alpha-D-ribose 1-diphosphate => GMP + diphosphate [RHEA:25424]
  xanthine + 5-phospho-alpha-D-ribose 1-diphosphate => XMP + diphosphate [RHEA:10800]
  hypoxanthine + 5-phospho-alpha-D-ribose 1-diphosphate => IMP + diphosphate [RHEA:17973]
  Cofactors: Mg(2+)
  Location: Cell inner membrane; Peripheral membrane protein
  Function: Purine salvage pathway enzyme that catalyzes the transfer of the ribosyl-5-phosphate group from 5-phospho-alpha-D-ribose 1-diphosphate (PRPP) to the N9 position of the 6-oxopurines guanine and xanthine to form the corresponding ribonucleotides GMP (guanosine 5'-monophosphate) and XMP (xanthosine 5'-monophosphate), with the release of PPi. To a lesser extent, also acts on hypoxanthine.
  Evidence for the pathway: by sequence model
